acetyl methyl tetramethyl tetralin
Mus musculus, Comparative Toxicogenomics Database, MeSH C033116

Acetyl methyl tetramethyl tetralin results in increased expression of mRNA:
- Fabp4 (PMID 24155963)

Interactions in context:
- acetyl methyl tetramethyl tetralin binds to and results in increased activity of NR1I2 protein (PMID 33049310)
- acetyl methyl tetramethyl tetralin binds to and affects the activity of PPARG protein (PMID 33049310)

Effects on cell and tissue processes:
- acetyl methyl tetramethyl tetralin promotes the reaction [[[Dexamethasone co-treated with 1-Methyl-3-isobutylxanthine co-treated with INS1 protein] affects cellular lipid metabolic process] which results in increased abundance of Lipids], in Skull, Bone Marrow, Stromal Cells, Cell Line (PMID 34323617)
- acetyl methyl tetramethyl tetralin results in increased fat cell differentiation, in 3T3 Cells (PMID 24155963)
